Acetolactate synthase-like protein (gene ILVBL, UniProt A6QQT9, BMDBP00488)

Organism: Bos taurus
Type: enzyme
EC: 4.1.2.-
General function: Amino acid transport and metabolism

Associated metabolites:
Magnesium; Thiamine pyrophosphate